Protein: VPS15
Species: Saccharomyces cerevisiae S288C
Database: Gene Ontology annotations (SGD)
Regulator gene: S000000301, ubiquitin-binding serine/threonine protein kinase VPS15

Targets (1):
- VPS15 (S000000301), ubiquitin-binding serine/threonine protein kinase VPS15: target of protein serine/threonine kinase activity, direct assay, PMID 7989323
